Reaction: Phosphatidylethanolamine(18:0/16:1(9Z)) (MNXM1093868) + H2O (WATER) = (9Z)-hexadecenoate (MNXM1107900) + 1-octadecanoyl-sn-glycero-3-phosphoethanolamine (MNXM722840)
Not balanced or not checked.

The same reaction in each source database:
- BiGG: H+ + Hexadecenoate (n-C16:1) + 1-Acyl-sn-glycero-3-phosphoethanolamine (n-C18:0) = H2O H2O + Phosphatidylethanolamine(18:0/16:1(9Z))

Names: Phospholipase A2 (18:0/16:1(9Z)) (phosphatidylethanolamine)

Source identifiers: BiGG PLA2PE_STC_HDE_c
MetaNetX MNXR161023
